MNXR121087: alkyl sulfatase

Reaction: 2-oxoglutarate + a primary alkyl sulfate ester + O2 = CO2 + succinate + an aldehyde + sulfate
Not balanced or not checked.
EC numbers: 1.14.11.77 (alkyl sulfatase)

The same reaction in each source database:
- MetaCyc RXN-17674: a primary alkyl sulfate ester + dioxygen + 2-oxoglutarate => an aldehyde + succinate + CO2 + sulfate + H+
